CTP biosynthesis via de novo pathway in Paracidovorax citrulli (strain AAC00-1) (Acidovorax citrulli)

Class: Pyrimidine metabolism

Sub-pathway: UDP from UMP (UMPK route)
Step 1 of 1: Uridylate kinase, gene pyrH (Aave_1825), UniProt A1TN71, EC 2.7.4.22
  UMP + ATP = UDP + ADP [RHEA:24400]
  Regulation: Inhibited by UTP.
  Location: Cytoplasm
  Function: Catalyzes the reversible phosphorylation of UMP to UDP.
  Evidence for the pathway: by sequence model

Sub-pathway: CTP from UDP
Step 2 of 2: CTP synthase, gene pyrG (Aave_1327), UniProt A1TLT0, EC 6.3.4.2
  UTP + L-glutamine + ATP + H2O = CTP + L-glutamate + ADP + phosphate + 2 H(+) [RHEA:26426]
  L-glutamine + H2O = L-glutamate + NH4(+) [RHEA:15889]
  UTP + NH4(+) + ATP = CTP + ADP + phosphate + 2 H(+) [RHEA:16597]
  Regulation: Allosterically activated by GTP, when glutamine is the substrate; GTP has no effect on the reaction when ammonia is the substrate. The allosteric effector GTP functions by stabilizing the protein conformation that binds the tetrahedral intermediate(s) formed during glutamine hydrolysis. Inhibited by the product CTP, via allosteric rather than competitive inhibition.
  Function: Catalyzes the ATP-dependent amination of UTP to CTP with either L-glutamine or ammonia as the source of nitrogen. Regulates intracellular CTP levels through interactions with the four ribonucleotide triphosphates.
  Evidence for the pathway: by sequence model
